MNXR151565: Cobalt precorrin 8x isomerase

Reaction: Cobalt-precorrin-8x = Cobyrinate
Not balanced or not checked.
Compounds:
- Cobalt-precorrin-8x (MNXM728586; biggM:codscl8x)
- Cobyrinate (MNXM741357; biggM:cobya)
EC numbers: 5.4.99.60 (cobalt-precorrin-8 methylmutase)

The same reaction in each source database:
- BiGG CODSCL8XI (Cobalt precorrin 8x isomerase): Cobyrinate = Cobalt-precorrin-8x
